MNXR121979: RXN-7625.c

Reaction: Gibberellin A9 (MNXM1364193) + a reduced two electron carrier (MNXM36) + O2 (MNXM735438) = gibberellin A120 (MNXM731846) + Acceptor (MNXM8975) + 2 H2O (WATER)
Not balanced or not checked.
Compounds:
- Gibberellin A9 (MNXM1364193; keggC:C11863), C19H24O4, charge 0, SMILES C=C1C[C@]23C[C@H]1CC[C@H]2[C@@]12CCC[C@](C)(C(=O)O1)[C@H]2[C@@H]3C(=O)O
- a reduced two electron carrier (MNXM36; metacycM:Donor-H2), H4*, charge 0, SMILES [H][*]([H])([H])[H]
- O2 (MNXM735438; chebi:15379), O2, charge 0, SMILES O=O
- gibberellin A120 (MNXM731846; metacycM:CPD-6983), C19H21O4, charge -1, SMILES C=C1C[C@]23C[C@H]1CC[C@H]2[C@@]12C=CC[C@](C)(C(=O)O1)[C@H]2[C@@H]3C(=O)[O-]
- Acceptor (MNXM8975; keggC:C00028)
- H2O (WATER; mnx:WATER), H2O, charge 0, SMILES [H]O[H]
EC numbers: 1.14.19; 1.3.3.-

The same reaction in each source database:
- MetaCyc RXN-7625: gibberellin A9 + dioxygen + a reduced two electron carrier => gibberellin A120 + 2 H2O + an oxidized electron carrier
- ModelSEED rxn24335 (RXN-7625.c): O2 + Gibberellin A9 + Donor-H2 = 2 H2O + Acceptor + GA120
